Regulating network of exosomal proteins and ncRNAs in tumors
Exosome: Function and Role in Cancer Metastasis and Drug Resistance. Chengcheng Zhang, et al. Technol Cancer Res Treat. 2018;17:1533033818763450. PMC5949932, F2

Regulating network of exosomal proteins and ncRNAs in tumors. Molecular signaling of exosomal nc-RNAs (ie, exosomal miRNAs [exo-miRNAs] and exosomal lncRNAs [exo-lncRNAs]) and proteins in most frequent cancer-related pathways involved in cancer metastasis (ie, EMT, TGF-β, and Wnt). These bioactive molecules carried in exosomes take effects in metastasis promotion or repression and interact with others. EMT pathway is a process by which epithelial cells lose their cell–cell adhesion and acquire migratory property to become mesenchymal stem cells; TGF-β pathway is involved in cellular processes including cell growth, differentiation, and invasion; and Wnt pathway regulates crucial aspects of cell fate determination and cell migration during embryonic development. ncRNAs indicates noncoding RNAs; miRNA, microRNA; lncRNAs, long noncoding RNAs; EMT, epithelial–mesenchymal transition; TGF-β, transforming growth factor β.

Text mining of the figure suggests these Homo sapiens genes: HOTAIR, JAM2, S100A8, S100A9, ABL2, H19, LAMC2, CDH1, MYB, AR, MMP9
